Organism: Geobacter metallireducens (strain ATCC 53774 / DSM 7210 / GS-15)

Sub-pathway: L-leucine from 3-methyl-2-oxobutanoate
Step 2 of 4: 3-isopropylmalate dehydratase large subunit, gene leuC (Gmet_1268), UniProt Q39W70, EC 4.2.1.33
  (2R,3S)-3-isopropylmalate = (2S)-2-isopropylmalate [RHEA:32287]
  Cofactors: [4Fe-4S] cluster
  Evidence for the pathway: by sequence model
Step 3 of 4: 3-isopropylmalate dehydrogenase, gene leuB (Gmet_0602), UniProt Q39Y29, EC 1.1.1.85
  (2R,3S)-3-isopropylmalate + NAD(+) = 4-methyl-2-oxopentanoate + CO2 + NADH [RHEA:32271]
  Cofactors: Mg(2+), Mn(2+)
  Location: Cytoplasm
  Evidence for the pathway: by sequence model

Pathway: L-leucine biosynthesis (amino-acid biosynthesis) in Geobacter metallireducens (strain ATCC 53774 / DSM 7210 / GS-15).
